Ligand: triiodothyronine
Type: metabolite, approved drug

Targets:
1. Thyroid hormone receptor-α [THRA] (agonist, selective; pKd 10.0; human; PMID 12109914)
2. Thyroid hormone receptor-β [THRB] (agonist, selective; pKd 10.1; human; PMID 12109914)